TRPC1
Class: voltage-gated ion channel
Family: Transient Receptor Potential channels (TRP)
Genes: human TRPC1; mouse Trpc1; rat Trpc1

Ligands:
1. 2-APB (channel blocker, antagonist, non-selective; human; PMID 11301024)
2. Gd3+ (channel blocker, antagonist, non-selective; human; PMID 8663995)
3. GsMTx-4 (channel blocker, non-selective; human)
4. La3+ (channel blocker, antagonist, non-selective; human; PMID 11301024)
5. SKF96365 (channel blocker, non-selective; human)